MNXR167318: reaction in the MetaNetX namespace

Reaction: (5Z,8Z,11Z,14Z)-eicosatetraenoyl-CoA + 1-eicosanoyl-sn-glycero-3-phosphocholine = 1-eicosanoyl-2-(5Z,8Z,11Z,14Z)-eicosatetraenoyl-sn-glycero-3-phosphocholine + CoA
Mass and charge balanced.
Compounds:
- (5Z,8Z,11Z,14Z)-eicosatetraenoyl-CoA (MNXM1104493; chebi:57368), C41H62N7O17P3S, charge -4, SMILES CCCCC/C=C\C/C=C\C/C=C\C/C=C\CCCC(=O)SCCNC(=O)CCNC(=O)[C@H](O)C(C)(C)COP(=O)([O-])OP(=O)([O-])OC[C@H]1O[C@@H](N2C=NC3=C2N=CN=C3N)[C@H](O)[C@@H]1OP(=O)([O-])[O-]
- 1-eicosanoyl-sn-glycero-3-phosphocholine (MNXM60753; chebi:74968), C28H58NO7P, charge 0, SMILES CCCCCCCCCCCCCCCCCCCC(=O)OC[C@@H](O)COP(=O)([O-])OCC[N+](C)(C)C
- 1-eicosanoyl-2-(5Z,8Z,11Z,14Z)-eicosatetraenoyl-sn-glycero-3-phosphocholine (MNXM69988; chebi:74970), C48H88NO8P, charge 0, SMILES CCCCC/C=C\C/C=C\C/C=C\C/C=C\CCCC(=O)O[C@H](COC(=O)CCCCCCCCCCCCCCCCCCC)COP(=O)([O-])OCC[N+](C)(C)C
- CoA (MNXM727276; chebi:57287), C21H32N7O16P3S, charge -4, SMILES CC(C)(COP(=O)([O-])OP(=O)([O-])OC[C@H]1O[C@@H](N2C=NC3=C2N=CN=C3N)[C@H](O)[C@@H]1OP(=O)([O-])[O-])[C@@H](O)C(=O)NCCC(=O)NCCS

The same reaction in each source database:
- Rhea 37487: 1-eicosanoyl-sn-glycero-3-phosphocholine + (5Z,8Z,11Z,14Z)-eicosatetraenoyl-CoA = 1-eicosanoyl-2-(5Z,8Z,11Z,14Z)-eicosatetraenoyl-sn-glycero-3-phosphocholine + CoA
